Possible Homo sapiens genes, matched automatically to the figure's text: SMAD2, SMAD3, SMAD4, SMAD7

Caption: Functional model of HKL for the treatment of IgAN. TGF-β1, as a central regulatory factor, regulates the downstream expression of Smad2, Smad3, Smad4, and Smad7, thereby inhibiting the activity of Th22 cells. HKL: Huangkui capsule in combination with leflunomide, IgAN: Immunoglobulin A nephropathy.
Paper: Huangkui Capsule in Combination with Leflunomide Improves Immunoglobulin A Nephropathy by Inhibiting the TGF-β1/Smad3 Signaling Pathway. Shuwen Pei, et al. Clinics (Sao Paulo). 2021;76:e2904. PMC8614623, F7
Pathway figure: Huangkui Capsule in Combination with Leflunomide Improves Immunoglobulin A Nephropathy by Inhibiting the TGFB1/Smad3 Signaling Pathway
